Pathway figure: The IFNG receptor-mediated intracellular signalling pathways (modified from [,])
Paper: Clinical consequences of defects in the IL-12-dependent interferon-gamma (IFN-γ) pathway. D A Lammas, et al. Clin Exp Immunol. 2000 Sep;121(3):417-425. PMC1905729, F2

Caption: A schematic representation of the IFN-γ receptor-mediated intracellular signalling pathways (modified from [,]). Two IFN-γR1 chains dimerize on binding the IFN-γ homodimer and subsequently associate with two IFN-γR2 chains. Receptor subunit assembly leads to the trans-phosphorylation and activation of Jak1 and Jak2 kinases, which associate with the IFN-γR1 and IFN-γR2 chains, respectively. These phosphorylate a tyrosine residue on the intracytoplasmic domain of IFN-γR1, forming a paired set of docking sites for STAT1. Two STAT1 molecules then bind to these docking sites and subsequently become phosphorylated. Tyrosine phosphorylated STAT1 molecules then lose their affinity for IFN-γR1 chain docking sites, dissociate from the receptor and form homodimeric complexes. Phosphorylated STAT1 homodimers translocate to the nucleus and bind to specific sequences in the promoter region of early IFN-γ inducible genes, switching on gene transcription. Reprinted, with permission, from the Annual Review of Immunology, Vol. 15, © 1997 by Annual Reviews www.annualReviews.org
